Curated chemical-gene interactions, Comparative Toxicogenomics Database (part 13 of 37)
Organism: Rattus norvegicus

- [the compound co-treated with Testosterone] results in increased expression of CIRBP mRNA (PMID 26496021)
- [the compound co-treated with Testosterone] results in increased expression of CITED2 mRNA (PMID 26496021)
- [the compound co-treated with bisphenol F co-treated with bisphenol S] results in increased expression of CKB mRNA (PMID 36041667)
- [the compound co-treated with bisphenol F co-treated with bisphenol S] results in increased expression of CKMT1 mRNA (PMID 36041667)
- [the compound co-treated with Estradiol] results in increased expression of CKMT1B mRNA (PMID 26496021)
- [the compound co-treated with Estradiol] results in decreased expression of CKS1L mRNA (PMID 26496021)
- [the compound co-treated with bisphenol F co-treated with bisphenol S] results in decreased expression of CLASRP mRNA (PMID 36041667)
- [the compound co-treated with Estradiol] results in increased expression of CLCA1 mRNA (PMID 26496021)
- [the compound co-treated with Estradiol] results in increased expression of CLCA2 mRNA (PMID 26496021)
- [the compound co-treated with Estradiol] results in increased expression of CLCA4 mRNA (PMID 26496021)
- [the compound co-treated with Estradiol] results in increased expression of CLCN2 mRNA (PMID 26496021)
- [the compound co-treated with Estradiol] results in decreased expression of CLCN7 mRNA (PMID 26496021)
- [the compound co-treated with bisphenol F co-treated with bisphenol S] results in decreased expression of CLDN15 mRNA (PMID 36041667)
- [the compound co-treated with tributyltin] results in increased expression of CLDN16 mRNA (PMID 31129395)
- indole-3-carbinol promotes the reaction [the compound results in increased expression of CLDN18 mRNA] (PMID 27178563)
- [the compound co-treated with Estradiol] results in increased expression of CLDN8 mRNA (PMID 26496021)
- [the compound co-treated with Testosterone] results in increased expression of CLDN8 mRNA (PMID 26496021)
- [the compound co-treated with Estradiol] results in increased expression of CLEC2D mRNA (PMID 26496021)
- [the compound co-treated with bisphenol F co-treated with bisphenol S] results in decreased expression of CLEC2G mRNA (PMID 36041667)
- indole-3-carbinol promotes the reaction [the compound results in decreased expression of CLEC2G mRNA] (PMID 27178563)
- [the compound co-treated with bisphenol F co-treated with bisphenol S] results in decreased expression of CLEC4A1 mRNA (PMID 36041667)
- [the compound co-treated with Estradiol] results in decreased expression of CLEC4E mRNA (PMID 26496021)
- [the compound co-treated with bisphenol F co-treated with bisphenol S] results in decreased expression of CLEC5A mRNA (PMID 36041667)
- [the compound co-treated with Estradiol] results in increased expression of CLGN mRNA (PMID 26496021)
- [the compound co-treated with Estradiol] results in increased expression of CLHC1 mRNA (PMID 26496021)
- [the compound co-treated with Estradiol] results in increased expression of CLMN mRNA (PMID 26496021)
- [the compound co-treated with Testosterone] results in decreased expression of CLMN mRNA (PMID 26496021)
- [the compound co-treated with bisphenol F co-treated with bisphenol S] results in increased expression of CLPP mRNA (PMID 36041667)
- [the compound co-treated with bisphenol F co-treated with bisphenol S] results in decreased expression of CLPTM1 mRNA (PMID 36041667)
- [the compound co-treated with Genistein] results in decreased methylation of CLSTN1 gene (PMID 28505145)
- [the compound co-treated with bisphenol F co-treated with bisphenol S] results in decreased expression of CLSTN3 mRNA (PMID 36041667)
- [the compound co-treated with bisphenol F co-treated with bisphenol S] results in decreased expression of CLTA mRNA (PMID 36041667)
- [the compound co-treated with bisphenol F co-treated with bisphenol S] results in decreased expression of CLTC mRNA (PMID 36041667)
- [the compound co-treated with bisphenol F co-treated with bisphenol S] results in increased expression of CLU mRNA (PMID 36041667)
- the compound inhibits the reaction [Ethinyl Estradiol results in decreased expression of CLU mRNA] (PMID 16639590)
- [the compound co-treated with Testosterone] results in increased expression of CLYBL mRNA (PMID 26496021)
- [the compound co-treated with Testosterone] results in increased expression of CMA1 mRNA (PMID 26496021)
- [the compound co-treated with tributyltin] results in increased expression of CMAS mRNA (PMID 31129395)
- [the compound co-treated with Estradiol] results in decreased expression of CMBL mRNA (PMID 26496021)
- [the compound co-treated with bisphenol F co-treated with bisphenol S] results in decreased expression of CMIP mRNA (PMID 36041667)
- [the compound co-treated with Testosterone] results in increased expression of CMTM6 mRNA (PMID 26496021)
- [the compound co-treated with Testosterone] results in increased expression of CMTM8 mRNA (PMID 26496021)
- [the compound co-treated with Genistein] results in decreased methylation of CMTR1 gene (PMID 28505145)
- [the compound co-treated with Estradiol] results in decreased expression of CNDP2 mRNA (PMID 26496021)
- [the compound co-treated with Estradiol] results in decreased expression of CNIH1 mRNA (PMID 26496021)
- [the compound co-treated with Diethylhexyl Phthalate co-treated with Dibutyl Phthalate] affects the methylation of CNKSR3 promoter (PMID 23359474)
- [the compound co-treated with Estradiol] results in increased expression of CNMD mRNA (PMID 26496021)
- [the compound co-treated with Estradiol] results in decreased expression of CNN1 mRNA (PMID 26496021)
- [the compound co-treated with Estradiol] results in decreased expression of CNNM2 mRNA (PMID 26496021)
- [the compound co-treated with Genistein] results in increased methylation of CNOT2 gene (PMID 28505145)
- [the compound co-treated with bisphenol F co-treated with bisphenol S] results in decreased expression of CNOT6 mRNA (PMID 36041667)
- [the compound co-treated with Estradiol] results in increased expression of CNOT6 mRNA (PMID 26496021)
- [the compound co-treated with Estradiol] results in decreased expression of CNOT8 mRNA (PMID 26496021)
- [the compound co-treated with bisphenol F co-treated with bisphenol S] results in increased expression of CNP mRNA (PMID 36041667)
- [the compound co-treated with bisphenol F co-treated with bisphenol S] results in increased expression of CNPPD1 mRNA (PMID 36041667)
- [the compound co-treated with bisphenol F co-treated with bisphenol S] results in increased expression of CNPY2 mRNA (PMID 36041667)
- [the compound co-treated with enzacamene co-treated with octylmethoxycinnamate co-treated with butylparaben co-treated with Androgen Antagonists co-treated with Acetaminophen] results in decreased expression of CNTN3 mRNA (PMID 25607892)
- [the compound co-treated with enzacamene co-treated with octylmethoxycinnamate co-treated with butylparaben co-treated with Androgen Antagonists co-treated with Acetaminophen] results in decreased expression of CNTN4 mRNA (PMID 25607892)
- [the compound co-treated with Estradiol] results in decreased expression of COA5 mRNA (PMID 26496021)
- [the compound co-treated with bisphenol F co-treated with bisphenol S] results in decreased expression of COA8 mRNA (PMID 36041667)
- [the compound co-treated with bisphenol F co-treated with bisphenol S] results in increased expression of COG1 mRNA (PMID 36041667)
- [the compound co-treated with bisphenol F co-treated with bisphenol S] results in increased expression of COG4 mRNA (PMID 36041667)
- [the compound co-treated with Genistein] results in increased methylation of COG6 gene (PMID 28505145)
- [the compound co-treated with bisphenol F co-treated with bisphenol S] results in decreased expression of COG8 mRNA (PMID 36041667)
- 2-(2-amino-3-methoxyphenyl)-4H-1-benzopyran-4-one inhibits the reaction [the compound results in increased expression of COL1A1 mRNA] (PMID 27025157)
- [the compound co-treated with Dietary Fats] results in increased expression of COL1A1 mRNA (PMID 25112833)
- [the compound co-treated with Dietary Fats] results in increased expression of COL1A1 protein (PMID 25112833)
- Fulvestrant inhibits the reaction [the compound results in increased expression of COL1A1 mRNA] (PMID 27025157)
- [the compound co-treated with Genistein] results in increased methylation of COL1A2 gene (PMID 28505145)
- [the compound co-treated with Genistein] results in increased methylation of COL23A1 gene (PMID 28505145)
- 2-(2-amino-3-methoxyphenyl)-4H-1-benzopyran-4-one inhibits the reaction [the compound results in increased expression of COL3A1 mRNA] (PMID 27025157)
- Fulvestrant inhibits the reaction [the compound results in increased expression of COL3A1 mRNA] (PMID 27025157)
- [the compound co-treated with tributyltin] results in decreased expression of COL9A3 mRNA (PMID 31129395)
- [the compound co-treated with Estradiol] results in increased expression of COLEC12 mRNA (PMID 26496021)
- [the compound co-treated with Testosterone] results in increased expression of COMMD8 mRNA (PMID 26496021)
- [the compound co-treated with tributyltin] results in increased expression of COMMD9 mRNA (PMID 31129395)
- [the compound co-treated with Testosterone] results in increased expression of COPE mRNA (PMID 26496021)
- [the compound co-treated with bisphenol F co-treated with bisphenol S] results in increased expression of COPG1 mRNA (PMID 36041667)
- [the compound co-treated with bisphenol F co-treated with bisphenol S] results in increased expression of COPRS mRNA (PMID 36041667)
- [the compound co-treated with enzacamene co-treated with octylmethoxycinnamate co-treated with butylparaben] results in decreased expression of COPS2 mRNA (PMID 25607892)
- [the compound co-treated with Testosterone] results in decreased expression of COPS8 mRNA (PMID 26496021)
- [the compound co-treated with bisphenol F co-treated with bisphenol S] results in increased expression of COPZ1 mRNA (PMID 36041667)
- [the compound co-treated with bisphenol F co-treated with bisphenol S] results in increased expression of COQ6 mRNA (PMID 36041667)
- [Fructose co-treated with the compound] results in increased expression of COQ9 protein (PMID 26930160)
- [the compound co-treated with Testosterone] results in increased expression of CORIN mRNA (PMID 26496021)
- [the compound co-treated with bisphenol F co-treated with bisphenol S] results in increased expression of CORO1B mRNA (PMID 36041667)
- [the compound co-treated with Testosterone] results in increased expression of CORO1B mRNA (PMID 26496021)
- [the compound co-treated with bisphenol F co-treated with bisphenol S] results in increased expression of CORO6 mRNA (PMID 36041667)
- [the compound co-treated with bisphenol F co-treated with bisphenol S] results in increased expression of COX1 mRNA (PMID 36041667)
- Calcitriol inhibits the reaction [the compound results in decreased expression of COX1 protein] (PMID 30194976)
- [the compound co-treated with Testosterone] results in increased expression of COX14 mRNA (PMID 26496021)
- [the compound co-treated with bisphenol F co-treated with bisphenol S] results in decreased expression of COX18 mRNA (PMID 36041667)
- [the compound co-treated with bisphenol F co-treated with bisphenol S] results in increased expression of COX2 mRNA (PMID 36041667)
- [Fructose co-treated with the compound] results in decreased expression of COX2 protein (PMID 26930160)
- [Calcitriol co-treated with the compound] results in increased expression of COX4 protein (PMID 30194976)
- [the compound co-treated with bisphenol F co-treated with bisphenol S] results in increased expression of COX5B mRNA (PMID 36041667)
- [the compound co-treated with bisphenol F co-treated with bisphenol S] results in decreased expression of COX6B1 mRNA (PMID 36041667)
- [the compound co-treated with bisphenol F co-treated with bisphenol S] results in increased expression of COX7A2L mRNA (PMID 36041667)
- [the compound co-treated with tributyltin] results in increased expression of COX7A2L mRNA (PMID 31129395)
- [the compound co-treated with Estradiol] results in increased expression of CPA3 mRNA (PMID 26496021)
- [the compound co-treated with Estradiol] results in increased expression of CPAMD8 mRNA (PMID 26496021)
- [the compound co-treated with Estradiol] results in increased expression of CPD mRNA (PMID 26496021)
- [the compound co-treated with bisphenol F co-treated with bisphenol S] results in increased expression of CPG1 mRNA (PMID 36041667)
- [the compound co-treated with Testosterone] results in decreased expression of CPLANE1 mRNA (PMID 26496021)
- [the compound co-treated with bisphenol F co-treated with bisphenol S] results in increased expression of CPLX2 mRNA (PMID 36041667)
- [the compound co-treated with bisphenol F co-treated with bisphenol S] results in decreased expression of CPLX3 mRNA (PMID 36041667)
- [the compound co-treated with Butter] affects the expression of CPLX4 mRNA (PMID 28487351)
- [the compound co-treated with Estradiol] results in increased expression of CPM mRNA (PMID 26496021)
- [the compound co-treated with Genistein] results in increased methylation of CPNE7 gene (PMID 28505145)
- the compound inhibits the reaction [SREBF1 protein binds to CPT1A promoter] (PMID 25748669)
- cyanidin-3-O-beta-glucopyranoside inhibits the reaction [the compound results in decreased expression of CPT1A mRNA] (PMID 36597173)
- Dietary Fats inhibits the reaction [the compound results in increased expression of CPT1A mRNA] (PMID 25112833)
- Wortmannin inhibits the reaction [the compound results in decreased expression of CPT1A mRNA] (PMID 23399309)
- [the compound co-treated with bisphenol F co-treated with bisphenol S] results in increased expression of CPT1C mRNA (PMID 36041667)
- [the compound co-treated with Estradiol] results in increased expression of CPVL mRNA (PMID 26496021)
- [the compound co-treated with Diethylhexyl Phthalate co-treated with Diethylnitrosamine] results in increased expression of CREB1 mRNA (PMID 36608567)
- [the compound co-treated with Diethylhexyl Phthalate co-treated with Diethylnitrosamine] results in increased phosphorylation of CREB1 protein (PMID 36608567)
- [the compound co-treated with Diethylhexyl Phthalate] promotes the reaction [[Diethylnitrosamine co-treated with Methylnitrosourea co-treated with diisopropanolnitrosamine] results in increased phosphorylation of CREB1 protein] (PMID 34186418)
- [the compound co-treated with Diethylhexyl Phthalate] results in increased phosphorylation of CREB1 protein (PMID 34186418)
- [the compound co-treated with Diethylnitrosamine co-treated with Methylnitrosourea co-treated with diisopropanolnitrosamine] results in increased phosphorylation of CREB1 protein (PMID 34186418)
- [the compound co-treated with Diethylnitrosamine] results in increased expression of and results in increased phosphorylation of CREB1 protein (PMID 36608567)
- the compound promotes the reaction [[Diethylhexyl Phthalate co-treated with Diethylnitrosamine] results in increased expression of CREB1 protein] (PMID 36608567)
- Lycopene inhibits the reaction [the compound results in decreased expression of CREB1 protein] (PMID 32153214)
- [the compound co-treated with Estradiol] results in decreased expression of CREB3L2 mRNA (PMID 26496021)
- [the compound co-treated with Testosterone] results in increased expression of CREB3L4 mRNA (PMID 26496021)
- [the compound co-treated with Estradiol] results in increased expression of CREG2 mRNA (PMID 26496021)
- [the compound co-treated with bisphenol F co-treated with bisphenol S] results in decreased expression of CRELD1 mRNA (PMID 36041667)
- [the compound co-treated with tributyltin] results in increased expression of CRELD1 mRNA (PMID 31129395)
- [the compound co-treated with Genistein] results in increased methylation of CRHR1 gene (PMID 28505145)
- [the compound co-treated with Estradiol] results in increased expression of CRISP1 mRNA (PMID 26496021)
- [the compound co-treated with bisphenol F co-treated with bisphenol S] results in decreased expression of CRLF2 mRNA (PMID 36041667)
- [the compound co-treated with bisphenol F co-treated with bisphenol S] results in increased expression of CRNKL1 mRNA (PMID 36041667)
- [the compound co-treated with Genistein] results in increased methylation of CROCC gene (PMID 28505145)
- [the compound co-treated with bisphenol F co-treated with bisphenol S] results in increased expression of CRP mRNA (PMID 36041667)
- the compound promotes the reaction [Dietary Fats results in increased expression of CRP protein] (PMID 35945320)
- Sodium Selenite inhibits the reaction [the compound results in increased secretion of CRP protein] (PMID 33847390)
- [the compound co-treated with tributyltin] results in increased expression of CRTAC1 mRNA (PMID 31129395)
- [the compound co-treated with bisphenol F co-treated with bisphenol S] results in decreased expression of CRTC3 mRNA (PMID 36041667)
- [the compound co-treated with Estradiol] results in increased expression of CRXOS1 mRNA (PMID 26496021)
- [the compound co-treated with bisphenol F co-treated with bisphenol S] results in increased expression of CRY2 mRNA (PMID 36041667)
- [the compound co-treated with Testosterone] results in decreased expression of CRY2 mRNA (PMID 26496021)
- [the compound co-treated with bisphenol F co-treated with bisphenol S] results in increased expression of CRYM mRNA (PMID 36041667)
- [the compound co-treated with bisphenol F co-treated with bisphenol S] results in decreased expression of CRYZL1 mRNA (PMID 36041667)
- [the compound co-treated with bisphenol F co-treated with bisphenol S] results in decreased expression of CSDE1 mRNA (PMID 36041667)
- [the compound co-treated with Genistein] results in decreased methylation of CSF1R gene (PMID 28505145)
- [the compound co-treated with Genistein] results in increased methylation of CSF1R gene (PMID 28505145)
- [the compound co-treated with bisphenol F co-treated with bisphenol S] results in increased expression of CSNK1G1 mRNA (PMID 36041667)
- [the compound co-treated with Genistein] results in increased methylation of CSNK1G1 gene (PMID 28505145)
- [the compound co-treated with bisphenol F co-treated with bisphenol S] results in decreased expression of CSNK1G2 mRNA (PMID 36041667)
- [the compound co-treated with bisphenol F co-treated with bisphenol S] results in decreased expression of CSNK1G3 mRNA (PMID 36041667)
- [the compound co-treated with bisphenol F co-treated with bisphenol S] results in decreased expression of CSNK2A2 mRNA (PMID 36041667)
- [the compound co-treated with Estradiol] results in decreased expression of CSNK2B mRNA (PMID 26496021)
- [the compound co-treated with bisphenol F co-treated with bisphenol S] results in decreased expression of CSRP1 mRNA (PMID 36041667)
- [the compound co-treated with tributyltin] results in increased expression of CSTF1 mRNA (PMID 31129395)
- [the compound co-treated with Diethylhexyl Phthalate co-treated with Dibutyl Phthalate] affects the methylation of CSTF3 promoter (PMID 23359474)
- [the compound co-treated with Genistein] results in increased methylation of CTBS gene (PMID 28505145)
- [the compound co-treated with bisphenol F co-treated with bisphenol S] results in decreased expression of CTDP1 mRNA (PMID 36041667)
- [the compound co-treated with bisphenol F co-treated with bisphenol S] results in decreased expression of CTDSPL2 mRNA (PMID 36041667)
- [the compound co-treated with bisphenol F co-treated with bisphenol S] results in increased expression of CTNNA1 mRNA (PMID 36041667)
- the compound results in decreased expression of and results in increased phosphorylation of CTNNB1 protein (PMID 25381574)
- the compound results in increased phosphorylation of and affects the localization of CTNNB1 protein (PMID 25963729)
- Curcumin inhibits the reaction [the compound results in decreased expression of CTNNB1 mRNA] (PMID 25963729)
- cyanidin promotes the reaction [the compound results in increased expression of CTNNB1 mRNA] (PMID 37843801)
- [Estradiol co-treated with the compound] results in decreased expression of CTNNB1 mRNA (PMID 27174447)
- WNT3A protein affects the reaction [the compound results in decreased expression of and results in increased phosphorylation of CTNNB1 protein] (PMID 25381574)
- [the compound co-treated with Estradiol] results in decreased expression of CTNND2 mRNA (PMID 26496021)
- [the compound co-treated with Estradiol] results in decreased expression of CTPS1 mRNA (PMID 26496021)
- [the compound co-treated with Genistein] results in increased methylation of CTRB1 gene (PMID 28505145)
- [the compound co-treated with bisphenol F co-treated with bisphenol S] results in increased expression of CTSA mRNA (PMID 36041667)
- [the compound co-treated with bisphenol F co-treated with bisphenol S] results in decreased expression of CTSD mRNA (PMID 36041667)
- [the compound co-treated with Testosterone] results in decreased expression of CTSE mRNA (PMID 26496021)
- [the compound co-treated with bisphenol F co-treated with bisphenol S] results in increased expression of CTSL mRNA (PMID 36041667)
- [the compound co-treated with Testosterone] results in decreased expression of CTSML1 mRNA (PMID 26496021)
- [the compound co-treated with bisphenol F co-treated with bisphenol S] results in increased expression of CTSS mRNA (PMID 36041667)
- [the compound co-treated with bisphenol F co-treated with bisphenol S] results in increased expression of CTSZ mRNA (PMID 36041667)
- [the compound co-treated with bisphenol F co-treated with bisphenol S] results in increased expression of CUL4A mRNA (PMID 36041667)
- [the compound co-treated with bisphenol F co-treated with bisphenol S] results in decreased expression of CUL9 mRNA (PMID 36041667)
- [the compound co-treated with bisphenol F co-treated with bisphenol S] results in increased expression of CUTA mRNA (PMID 36041667)
- [the compound co-treated with Genistein] results in increased methylation of CUX2 gene (PMID 28505145)
- [the compound co-treated with bisphenol F co-treated with bisphenol S] results in decreased expression of CWF19L1 mRNA (PMID 36041667)
- [the compound co-treated with Estradiol] results in increased expression of CX3CL1 mRNA (PMID 26496021)
- [the compound co-treated with Estradiol] results in decreased expression of CXCL6 mRNA (PMID 26496021)
- [the compound co-treated with bisphenol F co-treated with bisphenol S] results in decreased expression of CXXC5 mRNA (PMID 36041667)
- [the compound co-treated with tributyltin] results in increased expression of CYB5A mRNA (PMID 31129395)
- [the compound co-treated with Estradiol] results in decreased expression of CYB5B mRNA (PMID 26496021)
- [the compound co-treated with Dietary Fats] results in increased expression of CYBA mRNA (PMID 25112833)
- [the compound co-treated with Dietary Fats] results in increased expression of CYBB mRNA (PMID 25112833)
- [the compound co-treated with bisphenol F co-treated with bisphenol S] results in increased expression of CYC1 mRNA (PMID 36041667)
- 18alpha-glycyrrhetinic acid inhibits the reaction [the compound results in increased expression of CYCS protein] (PMID 39722417)
- Glycyrrhetinic Acid inhibits the reaction [the compound results in increased expression of CYCS protein] (PMID 38348715)
- [the compound co-treated with bisphenol F co-treated with bisphenol S] results in increased expression of CYGB mRNA (PMID 36041667)
- [the compound co-treated with bisphenol F co-treated with bisphenol S] results in decreased expression of CYLD mRNA (PMID 36041667)
- [the compound affects the expression of CYP11A1 mRNA] which affects the abundance of Progesterone (PMID 18191889)
- [the compound affects the expression of CYP11A1 mRNA] which affects the abundance of Testosterone (PMID 18191889)
- cyanidin-3-O-beta-glucopyranoside inhibits the reaction [the compound results in decreased expression of CYP11A1 mRNA] (PMID 37105472)
- cyanidin-3-O-beta-glucopyranoside inhibits the reaction [the compound results in decreased expression of CYP11A1 protein] (PMID 37105472)
- p-coumaric acid inhibits the reaction [the compound results in decreased expression of CYP11A1 protein] (PMID 38513920)
- protocatechuic acid inhibits the reaction [the compound results in decreased expression of CYP11A1 mRNA] (PMID 37105472)
- protocatechuic acid inhibits the reaction [the compound results in decreased expression of CYP11A1 protein] (PMID 37105472)
- Zinc Oxide inhibits the reaction [the compound results in decreased expression of CYP11A1 mRNA] (PMID 37682394)
- [the compound co-treated with enzacamene co-treated with octylmethoxycinnamate co-treated with butylparaben] results in decreased expression of CYP11B1 mRNA (PMID 25607892)
- [the compound co-treated with enzacamene co-treated with octylmethoxycinnamate co-treated with butylparaben co-treated with Androgen Antagonists co-treated with Acetaminophen] results in increased expression of CYP17A1 mRNA (PMID 25607892)
- [the compound co-treated with Estradiol] results in increased expression of CYP17A1 mRNA (PMID 26496021)
- [the compound results in decreased expression of CYP17A1 protein] which results in decreased abundance of Testosterone (PMID 14605012)
- [the compound results in increased expression of CYP17A1 mRNA] which affects the abundance of Testosterone (PMID 18191889)
- cyanidin-3-O-beta-glucopyranoside inhibits the reaction [the compound results in decreased expression of CYP17A1 mRNA] (PMID 37105472)
- [Gonadotropins, Equine co-treated with the compound] results in increased expression of CYP17A1 mRNA (PMID 28648634)
- [Plant Extracts co-treated with the compound] results in increased expression of CYP17A1 mRNA (PMID 29777495)
- protocatechuic acid inhibits the reaction [the compound results in decreased expression of CYP17A1 mRNA] (PMID 37105472)
- 2-(2-amino-3-methoxyphenyl)-4H-1-benzopyran-4-one inhibits the reaction [the compound results in increased expression of and results in increased activity of CYP19A1 protein] (PMID 20096755)
- 2-(4-morpholinyl)-8-phenyl-4H-1-benzopyran-4-one inhibits the reaction [the compound results in increased expression of and results in increased activity of CYP19A1 protein] (PMID 20096755)
- [the compound co-treated with enzacamene co-treated with octylmethoxycinnamate co-treated with butylparaben] affects the expression of CYP19A1 mRNA (PMID 25607892)
- [the compound co-treated with enzacamene co-treated with octylmethoxycinnamate co-treated with butylparaben co-treated with Androgen Antagonists co-treated with Acetaminophen] results in increased expression of CYP19A1 mRNA (PMID 25607892)
- [the compound co-treated with tributyltin] results in increased expression of CYP19A1 protein (PMID 31129395)
- the compound inhibits the reaction [8-Bromo Cyclic Adenosine Monophosphate results in increased activity of CYP19A1 protein] (PMID 22120136)
- the compound promotes the reaction [Nicotine results in decreased expression of CYP19A1 protein] (PMID 35577041)
- [the compound results in decreased expression of CYP19A1 mRNA] which affects the abundance of Estradiol (PMID 18191889)
- the compound results in increased expression of and results in increased activity of CYP19A1 protein (PMID 20096755)
- cyanidin-3-O-beta-glucopyranoside inhibits the reaction [the compound results in decreased expression of CYP19A1 mRNA] (PMID 37105472)
- [Dietary Fats co-treated with the compound] affects the localization of CYP19A1 protein (PMID 34684636)
- [Gonadotropins, Equine co-treated with the compound] results in increased expression of CYP19A1 mRNA (PMID 28648634)
- N-(2-(4-bromocinnamylamino)ethyl)-5-isoquinolinesulfonamide inhibits the reaction [the compound results in increased expression of and results in increased activity of CYP19A1 protein] (PMID 20096755)
- protocatechuic acid inhibits the reaction [the compound results in decreased expression of CYP19A1 mRNA] (PMID 37105472)
- pyrazolanthrone inhibits the reaction [the compound results in increased expression of and results in increased activity of CYP19A1 protein] (PMID 20096755)
- SB 239063 inhibits the reaction [the compound results in increased expression of and results in increased activity of CYP19A1 protein] (PMID 20096755)
- [the compound co-treated with Dietary Fats] results in increased expression of CYP1A1 mRNA (PMID 31489946)
- the compound promotes the reaction [Nicotine results in decreased expression of CYP1A1 protein] (PMID 35577041)
- the compound promotes the reaction [Nicotine results in decreased expression of CYP1B1 protein] (PMID 35577041)
- [the compound co-treated with Diethylhexyl Phthalate co-treated with Dibutyl Phthalate] affects the methylation of CYP26A1 promoter (PMID 23359474)
- [the compound co-treated with bisphenol F co-treated with bisphenol S] results in decreased expression of CYP26B1 mRNA (PMID 36041667)
- Genistein promotes the reaction [the compound results in decreased expression of CYP2C7 mRNA] (PMID 27178563)
- cyanidin-3-O-beta-glucopyranoside inhibits the reaction [the compound results in increased expression of CYP2E1 mRNA] (PMID 37105472)
- protocatechuic acid inhibits the reaction [the compound results in increased expression of CYP2E1 mRNA] (PMID 37105472)
- [the compound co-treated with Genistein] results in decreased methylation of CYP3A2 gene (PMID 28505145)
- [the compound co-treated with bisphenol F co-treated with bisphenol S] results in decreased expression of CYP4A8 mRNA (PMID 36041667)
- [the compound co-treated with Testosterone] results in decreased expression of CYP4B1 mRNA (PMID 26496021)
- [the compound co-treated with bisphenol F co-treated with bisphenol S] results in decreased expression of CYP4F6 mRNA (PMID 36041667)

Compound: bisphenol A (MeSH C006780)
